Caption: a, Folate and monapterin pathway are shown. b, Genetic complementation of folX and folM. Note that the production of colipterins is abolished in ΔfolX and ΔfolM strains. While the colipterins were not detected in both ΔfolX and ΔfolM carrying pBAD empty vector, complementation of folX and folM in pBAD into ΔfolX and ΔfolM strains, respectively, resulted in the recovery of major colipterins 3 and 4 production. 24 h E. coli cultures were analyzed by high-resolution ESI-QTOF-LC-MS using Phenomenex Kinetex C18 (100Å) 5 μm (250 × 4.6 mm) column with a gradient from 10%−100% aqueous acetonitrile in 0.1% formic acid over 30 min and with a 0.7 ml min−1 flow rate. Data are mean ± s.d. from three biological replicates (n = 3); nd, not detected.
Paper: Sulfamethoxazole drug stress upregulates antioxidant immunomodulatory metabolites in Escherichia coli. Hyun Bong Park, et al. Nat Microbiol. ;5(11):1319-1329. PMC7581551, F4
Pathway figure: Sulfamethoxazole drug stress upregulates antioxidant immunomodulatory metabolites in Escherichia coli
